Curated chemical-gene interactions, Comparative Toxicogenomics Database
Organism: Danio rerio

The compound results in increased expression of protein:
- cyp19a1b (PMID 27245768)

Compound: Ethynodiol Diacetate (MeSH D005040)
